Pathway figure: Targeting purine metabolism in ovarian cancer
Paper: Targeting purine metabolism in ovarian cancer. Jingchun Liu, et al. J Ovarian Res. 2022;15:93. PMC9375293, F5
Possible Homo sapiens genes, matched automatically to the figure's text: DHFR, HOTAIR, MTHFR, MTOR

Caption: Role of DHFR and MTHFR in OC. DHFR and MTHFR are involved in the formation of important one-carbon units for purine metabolism. DHFR promotes drug resistance and inhibits omentum metastasis, while resisting apoptosis caused by TMZ through AMPK pathway activation and mTOR pathway inhibition. Berberine, PTX, MTX, and some quinoxalines (453R&311S) have been found to act as DHFR inhibitors. MTHFR inhibits FBP expression and enhances drug sensitivity, which is inhibited by HOTAIR. TMZ: temozolomide; PTX: pemetrexed; MTX: methotrexate; 453R: 3-methyl-7-trifluoromethyl-2(R)-[3,4,5-trimethoxyanilino]-quinoxaline; 311S: 3-piperazinilmethyl-2[4(oxymethyl)-phenoxy]-quinoxaline; FBP: folate binding protein
